# C1a-C1b:*-O2b:C5a-C5a; C4a-C1b:*-*:C5a+O4a-C5a+O1a
KEGG reaction class RC00424 (atom-type changes at the reaction centre, the different atoms and the matched atoms)

## Substrate-product pairs
Glycerone phosphate / Methylglyoxal

## Reactions
Glycerone phosphate <=> Methylglyoxal + Orthophosphate (R01016)

## Pathways
Propanoate metabolism (rn00640)
Metabolic pathways (rn01100)
Microbial metabolism in diverse environments (rn01120)

## Orthologs
methylglyoxal synthase [EC:4.2.3.3] (K01734)
